dexamethasone acetate
Rodentia, Comparative Toxicogenomics Database, MeSH C018038

Interactions in context:
- dexamethasone acetate binds to and results in increased activity of NR1I2 protein (PMID 16054614)
